EC 1.3.1.17: 3-methyleneoxindole reductase

Class: Oxidoreductases (EC 1.-.-.-) > Acting on the CH-CH group of donors (EC 1.3.-.-) > With NAD(+) or NADP(+) as acceptor (EC 1.3.1.-)
Reaction catalysed:
- 3-methyloxindole + NADP(+) = 3-methyleneoxindole + NADPH + H(+)
Rhea reactions: 3-methyloxindole + NADP(+) = 3-methyleneoxindole + NADPH + H(+) (RHEA:20257)
